Reaction: H+ + L-Cysteine + NADPH + O2 + Phenylacetaldoxime <-> 2 H2O + NADP+ + S-(Phenylacetothiohydroximoyl)-L-cysteine (SABIO-RK)

Arabidopsis thaliana: (methylsulfanyl)alkanaldoxime N-monooxygenase (EC 1.14.14.43), CYP83A1 (P48421). Source: CYP83A1 and CYP83B1, two nonredundant cytochrome P450 enzymes metabolizing oximes in the biosynthesis of glucosinolates in Arabidopsis (PMID 12970475).
  H+ + Phenylacetaldoxime + L-Cysteine + NADPH + O2 => H2O + S-(Phenylacetothiohydroximoyl)-L-cysteine + NADP+
Arabidopsis thaliana: aromatic aldoxime N-monooxygenase (EC 1.14.14.45), CYP83B1 (O65782). Source: CYP83A1 and CYP83B1, two nonredundant cytochrome P450 enzymes metabolizing oximes in the biosynthesis of glucosinolates in Arabidopsis (PMID 12970475).
  O2 + NADPH + L-Cysteine + Phenylacetaldoxime + H+ => H2O + S-(Phenylacetothiohydroximoyl)-L-cysteine + NADP+